MNXR108685: R04142

Reaction: NADH (MNXM10) + CO2 (MNXM13) + H(+) (MNXM1) + 5-acetamidopentanoate (MNXM3186) = 6-acetamido-2-oxohexanoate (MNXM2603) + NAD(+) (MNXM8) + H2O (WATER)
Mass and charge balanced.
Compounds:
- NADH (MNXM10; chebi:57945), C21H27N7O14P2, charge -2, SMILES NC(=O)C1=CN([C@@H]2O[C@H](COP(=O)([O-])OP(=O)([O-])OC[C@H]3O[C@@H](N4C=NC5=C4N=CN=C5N)[C@H](O)[C@@H]3O)[C@@H](O)[C@H]2O)C=CC1
- CO2 (MNXM13; chebi:16526), CO2, charge 0, SMILES O=C=O
- H(+) (MNXM1; mnx:PROTON), H, charge 1, SMILES [H+]
- 5-acetamidopentanoate (MNXM3186; chebi:79193), C7H12NO3, charge -1, SMILES CC(=O)NCCCCC(=O)[O-]
- 6-acetamido-2-oxohexanoate (MNXM2603; chebi:79192), C8H12NO4, charge -1, SMILES CC(=O)NCCCCC(=O)C(=O)[O-]
- NAD(+) (MNXM8; chebi:57540), C21H26N7O14P2, charge -1, SMILES NC(=O)C1=CC=C[N+]([C@@H]2O[C@H](COP(=O)([O-])OP(=O)([O-])OC[C@H]3O[C@@H](N4C=NC5=C4N=CN=C5N)[C@H](O)[C@@H]3O)[C@@H](O)[C@H]2O)=C1
- H2O (WATER; mnx:WATER), H2O, charge 0, SMILES [H]O[H]
EC numbers: 1.1.1; 1.1.1.-; 1.2.4.-

The same reaction in each source database:
- KEGG R04142: 5-Acetamidopentanoate + NADH + H+ + CO2 <=> 6-Acetamido-2-oxohexanoate + NAD+ + H2O
- MetaCyc KETAMID-RXN: H2O + 2-keto-6-acetamidocaproate + NAD+ => H+ + 5-acetamidovalerate + NADH + CO2
- Rhea 42508: 6-acetamido-2-oxohexanoate + NAD(+) + H2O = 5-acetamidopentanoate + CO2 + NADH + H(+)
- ModelSEED rxn02893 (R04142): NADH + CO2 + H+ + 5-Acetamidopentanoate = H2O + NAD + 2-Oxo-6-acetamidocaproate
